Reaction catalysed:
- N-acetyl-D-glucosaminyl-N-acetylmuramoyl-L-alanyl-meso-2,6-diaminoheptanedioyl-D-alanine + H2O = N-acetyl-D-glucosaminyl-N-acetylmuramoyl-L-alanyl-meso-2,6-diaminoheptanedioate + D-alanine
Rhea reactions: N-acetyl-D-glucosaminyl-N-acetylmuramoyl-L-alanyl-meso-2,6-diaminoheptanedioyl-D-alanine + H2O = N-acetyl-D-glucosaminyl-N-acetylmuramoyl-L-alanyl-meso-2,6-diaminoheptanedioate + D-alanine (RHEA:48688); UDP-N-acetyl-alpha-D-muramoyl-L-alanyl-gamma-D-glutamyl-meso-2,6-diaminoheptanedioyl-D-alanine + H2O = UDP-N-acetyl-alpha-D-muramoyl-L-alanyl-gamma-D-glutamyl-meso-2,6-diaminopimelate + D-alanine (RHEA:83267); N-acetyl-D-muramoyl-L-alanyl-gamma-D-glutamyl-meso-2,6-diaminoheptanedioyl-D-alanine + H2O = N-acetyl-D-muramoyl-L-alanyl-gamma-D-glutamyl-meso-2,6-diaminoheptanedioate + D-alanine (RHEA:83271)
Pathways recorded on its proteins:
- Cell wall biogenesis; peptidoglycan recycling (4)
- Cell wall biogenesis; cell wall polysaccharide biosynthesis (4)

Swiss-Prot proteins (9 in 6 organisms):
- Drosophila melanogaster (Fruit fly): PGRP-SA (Q9VYX7)
- Escherichia coli (strain K12): ldcA (P76008), mepS (P0AFV4)
- Escherichia coli O157:H7: ldcA (Q8XDJ8), mepS (P0AFV6)
- Escherichia coli O6:H1 (strain CFT073 / ATCC 700928 / UPEC): ldcA (P59238), mepS (P0AFV5)
- Pseudomonas aeruginosa (strain ATCC 15692 / DSM 22644 / CIP 104116 / JCM 14847 / LMG 12228 / 1C / PRS 101 / PAO1): PA5198 (Q9HTZ1)
- Shigella flexneri: mepS (P0AFV7)

This is EC 3.4.17.13, muramoyltetrapeptide carboxypeptidase.
Other names: carboxypeptidase IIW
Class: Hydrolases (EC 3.-.-.-) > Acting on peptide bonds (peptidases) (EC 3.4.-.-) > Metallocarboxypeptidases (EC 3.4.17.-)
Comments:
- Variants are known from various microorganisms.
- Involved in peptidoglycan synthesis, catalyzing both decarboxylation and transpeptidation.
- Stimulated by divalent cations such as magnesium and calcium, but not zinc.
- Inhibited by thiol-blocking reagents, but unaffected by penicillin.
